Pathway figure: Analysis of KEGG pathway and interactive enrichment networks
Paper: Characterization of Enlarged Tongues in Cloned Piglets. Mi-Ryung Park, et al. Curr Issues Mol Biol. 2023 Nov;45(11). PMC10670481, F6
Candidate Homo sapiens genes, from OCR of the figure and alias matching: PDE3B, CRTC2, ADCY2, PRMT1, GIP, PYGL, F2, CIT, PKM

Caption: Analysis of KEGG pathway and interactive enrichment networks. (A) The glucagon signaling pathway. (B) Analysis of interactive enrichment networks between differentially expressed genes. The red rectangles indicate the DEGs. The edge cut was 0.3 value
